L-cysteine(out) + L-alanine(in) = L-cysteine(in) + L-alanine(out)
Rhea reaction RHEA:74031

Participants:
- L-cysteine [L-cysteine zwitterion] (outside): CHEBI:35235; formula C3H7NO2S, charge 0; SMILES [NH3+][C@@H](CS)C(=O)[O-]
- L-alanine [L-alanine zwitterion] (inside): CHEBI:57972; formula C3H7NO2, charge 0; SMILES C[C@H]([NH3+])C(=O)[O-]
- L-cysteine [L-cysteine zwitterion] (inside): CHEBI:35235; formula C3H7NO2S, charge 0; SMILES [NH3+][C@@H](CS)C(=O)[O-]
- L-alanine [L-alanine zwitterion] (outside): CHEBI:57972; formula C3H7NO2, charge 0; SMILES C[C@H]([NH3+])C(=O)[O-]
Reaction SMILES (left to right): [NH3+][C@@H](CS)C(=O)[O-].C[C@H]([NH3+])C(=O)[O-]>>[NH3+][C@@H](CS)C(=O)[O-].C[C@H]([NH3+])C(=O)[O-]
Status: approved, transport across a membrane, chemically balanced.

Enzymes curated in Swiss-Prot (3 proteins, 3 organisms):
- Mus musculus (Mouse): Slc7a10, Asc-type amino acid transporter 1 (P63115; experimental; PMID:10734121)
- Homo sapiens (Human): SLC7A10, Asc-type amino acid transporter 1 (Q9NS82; by similarity)
- Rattus norvegicus (Rat): Slc7a10, Asc-type amino acid transporter 1 (P63116; by similarity)

Literature: PMID:10734121
